One subsystem of iCstr1115FB23 (BioModels MODEL2304270002), a genome-scale metabolic model of Corynebacterium striatum: 26 reactions and 13 genes.

1. Acetyl-CoA C-acetyltransferase, EC 2.3.1.9
   2 Acetyl-CoA ⇌ Acetoacetyl-CoA + Coenzyme A  (default)
   Genes: I6I72_RS07995 or I6I72_RS02460 or I6I72_RS03815

2. 3-hydroxyacyl-CoA dehydrogenase (acetoacetyl-CoA), EC 1.1.1.35
   Acetoacetyl-CoA + H+ + Nicotinamide adenine dinucleotide - reduced ⇌ (S)-3-Hydroxybutanoyl-CoA + Nicotinamide adenine dinucleotide  (default)
   Genes: I6I72_RS07985 or I6I72_RS02425

3. 3-hydroxyacyl-CoA dehydratase (3-hydroxybutanoyl-CoA), EC 4.2.1.150, 4.2.1.17, 4.2.1.55
   (S)-3-Hydroxybutanoyl-CoA ⇌ Crotonoyl-CoA + H2O  (default)
   Genes: I6I72_RS08000 or I6I72_RS02450

4. 3-hydroxyacyl-CoA dehydrogenase (acetoacetyl-CoA), EC 1.1.1.35
   (S)-3-Hydroxybutanoyl-CoA + Nicotinamide adenine dinucleotide → Acetoacetyl-CoA + H+ + Nicotinamide adenine dinucleotide - reduced  (default)
   Genes: I6I72_RS07985 or I6I72_RS02425

5. Acetyl-CoA carboxylase, EC 6.4.1.2
   Acetyl-CoA + ATP + Bicarbonate → ADP + H+ + Malonyl CoA + Phosphate  (default)
   Genes: I6I72_RS04030 or I6I72_RS03790

6. Acyl-CoA dehydrogenase (octanoyl-CoA), EC 1.3.3.6, 1.3.8.7, 1.3.8.8, 1.3.99.-, 1.3.99.3
   Flavin adenine dinucleotide oxidized + Octanoyl-CoA (n-C8:0CoA) ⇌ Flavin adenine dinucleotide reduced + Trans-Oct-2-enoyl-CoA + 2 H+  (default)

7. 3-hydroxyacyl-CoA dehydratase (3-hydroxyoctanoyl-CoA), EC 4.2.1.17, 4.2.1.74
   (S)-3-Hydroxyoctanoyl-CoA ⇌ H2O + Trans-Oct-2-enoyl-CoA  (default)
   Genes: I6I72_RS08000 or I6I72_RS02450

8. 3-hydroxyacyl-CoA dehydratase (3-hydroxyhexanoyl-CoA), EC 4.2.1.17, 4.2.1.74
   (S)-3-Hydroxyhexanoyl-CoA ⇌ H2O + Trans-Hex-2-enoyl-CoA  (default)
   Genes: I6I72_RS08000 or I6I72_RS02450

9. 3-hydroxyacyl-CoA dehydratase (3-hydroxydecanoyl-CoA), EC 4.2.1.17, 4.2.1.74
   (S)-3-Hydroxydecanoyl-CoA ⇌ Trans-Dec-2-enoyl-CoA + H2O  (default)
   Genes: I6I72_RS08000 or I6I72_RS02450

10. 3-hydroxyacyl-CoA dehydratase (3-hydroxydodecanoyl-CoA), EC 4.2.1.17, 4.2.1.74
   (S)-3-Hydroxydodecanoyl-CoA ⇌ Trans-Dodec-2-enoyl-CoA + H2O  (default)
   Genes: I6I72_RS08000 or I6I72_RS02450

11. 3-hydroxyacyl-CoA dehydratase (3-hydroxytetradecanoyl-CoA), EC 4.2.1.17, 4.2.1.74
   (S)-3-Hydroxytetradecanoyl-CoA ⇌ H2O + Trans-Tetradec-2-enoyl-CoA  (default)
   Genes: I6I72_RS08000 or I6I72_RS02450

12. 3-hydroxyacyl-CoA dehydratase (3-hydroxyhexadecanoyl-CoA), EC 4.2.1.17, 4.2.1.74
   (S)-3-Hydroxyhexadecanoyl-CoA ⇌ H2O + Trans-Hexadec-2-enoyl-CoA  (default)
   Genes: I6I72_RS08000 or I6I72_RS02450

13. Fatty-acid-CoA thioesterase (hexadecanoate), EC 3.1.2.2, 3.1.2.22
   H2O + Palmitoyl-CoA (n-C16:0CoA) → Coenzyme A + H+ + Hexadecanoate (n-C16:0)  (default)
   Genes: I6I72_RS09560 or I6I72_RS13045

14. Fatty acid  CoA ligase  hexadecanoate, EC 6.2.1.3
   ATP + Coenzyme A + Hexadecanoate (n-C16:0) → AMP + Palmitoyl-CoA (n-C16:0CoA) + Diphosphate  (default)
   Genes: I6I72_RS05385

15. 3-hydroxyacyl-CoA dehydrogenase (3-oxohexanoyl-CoA), EC 1.1.1.211, 1.1.1.35
   3-Oxohexanoyl-CoA + H+ + Nicotinamide adenine dinucleotide - reduced ⇌ (S)-3-Hydroxyhexanoyl-CoA + Nicotinamide adenine dinucleotide  (default)
   Genes: I6I72_RS07985 or I6I72_RS13870

16. 3-hydroxyacyl-CoA dehydrogenase (3-oxohexanoyl-CoA), EC 1.1.1.211, 1.1.1.35
   (S)-3-Hydroxyhexanoyl-CoA + Nicotinamide adenine dinucleotide → 3-Oxohexanoyl-CoA + H+ + Nicotinamide adenine dinucleotide - reduced  (default)
   Genes: I6I72_RS02425

17. 3-hydroxyacyl-CoA dehydrogenase (3-oxooctanoyl-CoA), EC 1.1.1.211, 1.1.1.35
   3-Oxooctanoyl-CoA + H+ + Nicotinamide adenine dinucleotide - reduced ⇌ (S)-3-Hydroxyoctanoyl-CoA + Nicotinamide adenine dinucleotide  (default)
   Genes: I6I72_RS07985 or I6I72_RS13870

18. 3-hydroxyacyl-CoA dehydrogenase (3-oxooctanoyl-CoA), EC 1.1.1.211, 1.1.1.35
   (S)-3-Hydroxyoctanoyl-CoA + Nicotinamide adenine dinucleotide → 3-Oxooctanoyl-CoA + H+ + Nicotinamide adenine dinucleotide - reduced  (default)
   Genes: I6I72_RS02425

19. 3-hydroxyacyl-CoA dehydrogenase (3-oxodecanoyl-CoA), EC 1.1.1.211, 1.1.1.35
   3-Oxodecanoyl-CoA + H+ + Nicotinamide adenine dinucleotide - reduced ⇌ (S)-3-Hydroxydecanoyl-CoA + Nicotinamide adenine dinucleotide  (default)
   Genes: I6I72_RS07985 or I6I72_RS13870

20. 3-hydroxyacyl-CoA dehydrogenase (3-oxodecanoyl-CoA), EC 1.1.1.211, 1.1.1.35
   (S)-3-Hydroxydecanoyl-CoA + Nicotinamide adenine dinucleotide → 3-Oxodecanoyl-CoA + H+ + Nicotinamide adenine dinucleotide - reduced  (default)
   Genes: I6I72_RS02425

21. 3-hydroxyacyl-CoA dehydrogenase (3-oxododecanoyl-CoA), EC 1.1.1.211, 1.1.1.35
   3-Oxododecanoyl-CoA + H+ + Nicotinamide adenine dinucleotide - reduced ⇌ (S)-3-Hydroxydodecanoyl-CoA + Nicotinamide adenine dinucleotide  (default)
   Genes: I6I72_RS07985 or I6I72_RS13870

22. 3-hydroxyacyl-CoA dehydrogenase (3-oxododecanoyl-CoA), EC 1.1.1.211, 1.1.1.35
   (S)-3-Hydroxydodecanoyl-CoA + Nicotinamide adenine dinucleotide → 3-Oxododecanoyl-CoA + H+ + Nicotinamide adenine dinucleotide - reduced  (default)
   Genes: I6I72_RS02425

23. 3-hydroxyacyl-CoA dehydrogenase (3-oxotetradecanoyl-CoA), EC 1.1.1.211, 1.1.1.35
   3-Oxotetradecanoyl-CoA + H+ + Nicotinamide adenine dinucleotide - reduced ⇌ (S)-3-Hydroxytetradecanoyl-CoA + Nicotinamide adenine dinucleotide  (default)
   Genes: I6I72_RS07985 or I6I72_RS13870

24. 3-hydroxyacyl-CoA dehydrogenase (3-oxotetradecanoyl-CoA), EC 1.1.1.211, 1.1.1.35
   (S)-3-Hydroxytetradecanoyl-CoA + Nicotinamide adenine dinucleotide → 3-Oxotetradecanoyl-CoA + H+ + Nicotinamide adenine dinucleotide - reduced  (default)
   Genes: I6I72_RS02425

25. 3-hydroxyacyl-CoA dehydrogenase (3-oxohexadecanoyl-CoA), EC 1.1.1.211, 1.1.1.35
   3-Oxohexadecanoyl-CoA + H+ + Nicotinamide adenine dinucleotide - reduced ⇌ (S)-3-Hydroxyhexadecanoyl-CoA + Nicotinamide adenine dinucleotide  (default)
   Genes: I6I72_RS07985 or I6I72_RS13870

26. 3-hydroxyacyl-CoA dehydrogenase (3-oxohexadecanoyl-CoA), EC 1.1.1.211, 1.1.1.35
   (S)-3-Hydroxyhexadecanoyl-CoA + Nicotinamide adenine dinucleotide → 3-Oxohexadecanoyl-CoA + H+ + Nicotinamide adenine dinucleotide - reduced  (default)
   Genes: I6I72_RS02425

Genes: I6I72_RS07995, I6I72_RS02460, I6I72_RS03815, I6I72_RS04030, I6I72_RS03790, I6I72_RS08000, I6I72_RS02450, I6I72_RS09560, I6I72_RS13045, I6I72_RS05385, I6I72_RS07985, I6I72_RS02425, I6I72_RS13870

Subsystem: Fatty acid metabolism